A mathematical model

Compartments: C (size 1)

Species
- Glci: symbol species_1; initial 0.0576023
- G6P: symbol species_2; initial 0.121566
- F6P: symbol species_3; initial 0.0263653
- F16P: symbol species_4; initial 0.0928847
- TRIO: symbol species_5; initial 0.336706
- BPG: symbol species_6; initial 0.000904902
- NAD: symbol species_7; initial 1.58969
- NADH: symbol species_8; initial 0.00030978
- P3G: symbol species_9; initial 0.945967
- P2G: symbol species_10; initial 0.161018
- PEP: symbol species_11; initial 0.981828
- PYR: symbol species_12; initial 0.502831
- AcAld: symbol species_13; initial 13

Reactions
1. Glt: (nothing) => Glci
   modifiers: Glci
   rate = compartment_1 * GLT(parameter_58, parameter_82, parameter_59, species_1, parameter_2, parameter_60, parameter_61)
2. Hk: Glci <=> G6P
   modifiers: Glci, G6P
   rate = compartment_1 * HK(parameter_62, species_1, parameter_83, parameter_3, parameter_5, species_2, parameter_78, parameter_8, parameter_4, parameter_80, parameter_7, parameter_6)
3. Tre1: (nothing) => 2 Glci
   rate = compartment_1 * function_1(parameter_84)
4. Tre2: 2 G6P => (nothing)
   rate = compartment_1 * function_1(parameter_85)
5. PGI: G6P <=> F6P
   modifiers: G6P, F6P
   rate = compartment_1 * PGI(parameter_63, species_2, parameter_9, species_3, parameter_11, parameter_10)
6. Pfk: F6P => F16P
   modifiers: F6P, F16P
   rate = compartment_1 * PFK(parameter_64, parameter_12, species_3, parameter_83, parameter_14, parameter_15, parameter_13, parameter_17, parameter_21, parameter_18, parameter_79, parameter_22, parameter_20, parameter_81, parameter_24, parameter_19, species_4, parameter_23, parameter_16)
7. Ald: F16P <=> 2 TRIO
   modifiers: F16P, TRIO
   rate = compartment_1 * ALD(parameter_65, species_4, parameter_25, parameter_29, species_5, parameter_28, parameter_27, parameter_26)
8. Gapdh: TRIO + NAD <=> BPG + NADH
   modifiers: TRIO, NAD, BPG, NADH
   rate = compartment_1 * GAPDH(parameter_66, parameter_29, species_5, species_7, parameter_68, parameter_69, parameter_67, species_6, species_8, parameter_71, parameter_70)
9. Gly: TRIO + NADH => NAD
   rate = compartment_1 * function_1(parameter_86)
10. Pgk: BPG <=> P3G
   modifiers: BPG, P3G
   rate = compartment_1 * PGK(parameter_72, parameter_34, species_6, parameter_78, parameter_31, parameter_33, species_9, parameter_83, parameter_30, parameter_32)
11. Gpm: P3G <=> P2G
   modifiers: P3G, P2G
   rate = compartment_1 * GPM(parameter_73, species_9, parameter_35, species_10, parameter_37, parameter_36)
12. Eno: P2G <=> PEP
   modifiers: P2G, PEP
   rate = compartment_1 * ENO(parameter_74, species_10, parameter_38, species_11, parameter_40, parameter_39)
13. Pyk: PEP => PYR
   modifiers: F16P (raises the rate), PEP
   rate = compartment_1 * PYK(parameter_75, species_11, parameter_42, parameter_44, parameter_45, parameter_83, parameter_43, species_4, parameter_46, parameter_78, parameter_41)
14. Pdc: PYR => AcAld
   modifiers: PYR
   rate = compartment_1 * PDC(parameter_76, species_12, parameter_47, parameter_48)
15. Suc: 2 PYR + 3 NAD => 3 NADH
   rate = compartment_1 * function_1(parameter_87)
16. Ace: AcAld + NAD => NADH
   modifiers: AcAld
   rate = compartment_1 * ACE(parameter_88, species_13)
17. Adh: NADH + AcAld <=> NAD
   modifiers: NADH, AcAld, NAD
   rate = compartment_1 * ADH(parameter_77, species_8, species_13, parameter_56, parameter_50, parameter_57, species_7, parameter_1, parameter_52, parameter_51, parameter_49, parameter_55, parameter_53, parameter_54)

Functions
- function_1(v) = v
- GLT(Vmax_glt, Glco, Km_glt_glco, Glci, Keq_glt, Km_glt_glci, Ki) = Vmax_glt * (Glco / Km_glt_glco - Glci / (Km_glt_glco * Keq_glt)) / (1 + Glco / Km_glt_glco + Glci / Km_glt_glci + Ki * Glco * Glci / (Km_glt_glco * Km_glt_glci))
- HK(Vmax_hk, Glci, ATP, Km_hk_glci, Km_hk_atp, G6P, ADP, Keq_hk, Km_hk_g6p, T6P, Ki_hk_t6p, Km_hk_adp) = Vmax_hk * (Glci * ATP / (Km_hk_glci * Km_hk_atp) - G6P * ADP / (Km_hk_glci * Km_hk_atp * Keq_hk)) / ((1 + Glci / Km_hk_glci + G6P / Km_hk_g6p + T6P / Ki_hk_t6p) * (1 + ATP / Km_hk_atp + ADP / Km_hk_adp))
- PGI(Vmax_pgi, G6P, Km_pgi_g6p, F6P, Keq_pgi, Km_pgi_f6p) = Vmax_pgi * (G6P / Km_pgi_g6p - F6P / (Km_pgi_g6p * Keq_pgi)) / (1 + G6P / Km_pgi_g6p + F6P / Km_pgi_f6p)
- PFK(Vmax_pfk, gR_pfk, F6P, ATP, Km_pfk_f6p, Km_pfk_atp, L0_pfk, Ci_pfk_atp, Kpfk_atp, Ci_pfk_amp, AMP, Kpfk_amp, Ci_pfk_f26p, F26P, Kpfk_f26p, Ci_pfk_f16p, F16P, Kpfk_f16p, C_atp) = Vmax_pfk * gR_pfk * F6P * ATP * (1 + F6P * ATP / (Km_pfk_f6p * Km_pfk_atp) + gR_pfk * F6P * ATP / (Km_pfk_f6p * Km_pfk_atp)) / (Km_pfk_f6p * Km_pfk_atp * ((1 + F6P * ATP / (Km_pfk_f6p * Km_pfk_atp) + gR_pfk * F6P * ATP / (Km_pfk_f6p * Km_pfk_atp))^2 + L0_pfk * ((1 + Ci_pfk_atp * ATP / Kpfk_atp) / (1 + ATP / Kpfk_atp))^2 * ((1 + Ci_pfk_amp * AMP / Kpfk_amp) / (1 + AMP / Kpfk_amp))^2 * ((1 + Ci_pfk_f26p * F26P / Kpfk_f26p + Ci_pfk_f16p * F16P / Kpfk_f16p) / (1 + F26P / Kpfk_f26p + F16P / Kpfk_f16p))^2 * (1 + C_atp * ATP / Km_pfk_atp)^2))
- ALD(Vmax_ald, F16P, Km_ald_f16p, Keq_tpi, TRIO, Keq_ald, Km_ald_gap, Km_ald_dhap) = Vmax_ald * (F16P / Km_ald_f16p - Keq_tpi * (TRIO / (1 + Keq_tpi))^2 / (Km_ald_f16p * Keq_ald)) / (1 + F16P / Km_ald_f16p + Keq_tpi * TRIO / (1 + Keq_tpi) / Km_ald_gap + TRIO / ((1 + Keq_tpi) * Km_ald_dhap) + Keq_tpi * (TRIO / (1 + Keq_tpi))^2 / (Km_ald_gap * Km_ald_dhap) + F16P * Keq_tpi * TRIO / (1 + Keq_tpi) / (Km_ald_gap * Km_ald_f16p))
- GAPDH(Vmax_gapdh_f, Keq_tpi, TRIO, NAD, Km_gapdh_gap, Km_gapdh_nad, Vmax_gapdh_r, BPG, NADH, Km_gapdh_bpg, Km_gapdh_nadh) = (Vmax_gapdh_f * Keq_tpi * TRIO * NAD / (1 + Keq_tpi) / (Km_gapdh_gap * Km_gapdh_nad) - Vmax_gapdh_r * BPG * NADH / (Km_gapdh_bpg * Km_gapdh_nadh)) / ((1 + Keq_tpi * TRIO / ((1 + Keq_tpi) * Km_gapdh_gap) + BPG / Km_gapdh_bpg) * (1 + NAD / Km_gapdh_nad + NADH / Km_gapdh_nadh))
- PGK(Vmax_pgk_r, Keq_pgk, BPG, ADP, Km_pgk_p3g, Km_pgk_atp, P3G, ATP, Km_pgk_bpg, Km_pgk_adp) = Vmax_pgk_r * (Keq_pgk * BPG * ADP / (Km_pgk_p3g * Km_pgk_atp) - P3G * ATP / (Km_pgk_p3g * Km_pgk_atp)) / ((1 + BPG / Km_pgk_bpg + P3G / Km_pgk_p3g) * (1 + ATP / Km_pgk_atp + ADP / Km_pgk_adp))
- GPM(Vmax_gpm, P3G, Km_gpm_p3g, P2G, Keq_gpm, Km_gpm_p2g) = Vmax_gpm * (P3G / Km_gpm_p3g - P2G / (Km_gpm_p3g * Keq_gpm)) / (1 + P3G / Km_gpm_p3g + P2G / Km_gpm_p2g)
- ENO(Vmax_eno, P2G, Km_eno_p2g, PEP, Keq_eno, Km_eno_pep) = Vmax_eno * (P2G / Km_eno_p2g - PEP / (Km_eno_p2g * Keq_eno)) / (1 + P2G / Km_eno_p2g + PEP / Km_eno_pep)
- PYK(Vmax_pyk, PEP, Km_pyk_pep, n_pyk, L0_pyk, ATP, Km_pyk_atp, F16P, Km_pyk_f16p, ADP, Km_pyk_adp) = Vmax_pyk * PEP / Km_pyk_pep * (PEP / Km_pyk_pep + 1)^(n_pyk - 1) / (L0_pyk * ((ATP / Km_pyk_atp + 1) / (F16P / Km_pyk_f16p + 1))^n_pyk + (1 + PEP / Km_pyk_pep)^n_pyk) * ADP / (ADP + Km_pyk_adp)
- PDC(Vmax_pdc, PYR, NH_pdc, Km_pdc_pyr) = Vmax_pdc * PYR^NH_pdc / (Km_pdc_pyr * (1 + PYR^NH_pdc / Km_pdc_pyr^NH_pdc))
- ADH(Vmax_adh_r, NADH, ACALD, Ki_adh_nad, Km_adh_etoh, Keq_adh, NAD, ETOH, Km_adh_nad, Km_adh_nadh, Km_adh_acald, Ki_adh_nadh, Ki_adh_acald, Ki_adh_etoh) = Vmax_adh_r * (NADH * ACALD / (Ki_adh_nad * Km_adh_etoh * Keq_adh) - NAD * ETOH / (Ki_adh_nad * Km_adh_etoh)) / (1 + NAD / Ki_adh_nad + Km_adh_nad * ETOH / (Ki_adh_nad * Km_adh_etoh) + Km_adh_nadh * ACALD / (Ki_adh_nad * Km_adh_acald) + NADH / Ki_adh_nadh + NAD * ETOH / (Ki_adh_nad * Km_adh_etoh) + Km_adh_nadh * NAD * ACALD / (Ki_adh_nad * Ki_adh_nadh * Km_adh_acald) + Km_adh_nad * NADH * ETOH / (Ki_adh_nad * Ki_adh_nadh * Km_adh_etoh) + NADH * ACALD / (Ki_adh_nadh * Km_adh_acald) + NAD * ETOH * ACALD / (Ki_adh_nad * Km_adh_etoh * Ki_adh_acald) + NADH * ETOH * ACALD / (Ki_adh_etoh * Ki_adh_nadh * Km_adh_acald))
- ACE(K_ace, AcAlad) = K_ace * AcAlad

Parameters
parameter_1 (ETOH) = 25; parameter_2 (Keq_glt) = 1; parameter_3 (Km_hk_glci) = 0.08; parameter_4 (Km_hk_g6p) = 30; parameter_5 (Km_hk_atp) = 0.15; parameter_6 (Km_hk_adp) = 0.23; parameter_7 (Ki_hk_t6p) = 0.04; parameter_8 (Keq_hk) = 3800; parameter_9 (Km_pgi_g6p) = 1.4; parameter_10 (Km_pgi_f6p) = 0.3; parameter_11 (Keq_pgi) = 0.314; parameter_12 (gR_pfk) = 5.12
parameter_13 (L0_pfk) = 0.66; parameter_14 (Km_pfk_f6p) = 0.1; parameter_15 (Km_pfk_atp) = 0.71; parameter_16 (C_atp) = 3; parameter_17 (Ci_pfk_atp) = 100; parameter_18 (Ci_pfk_amp) = 0.0845; parameter_19 (Ci_pfk_f16p) = 0.397; parameter_20 (Ci_pfk_f26p) = 0.0174; parameter_21 (Kpfk_atp) = 0.65; parameter_22 (Kpfk_amp) = 0.0995; parameter_23 (Kpfk_f16p) = 0.111; parameter_24 (Kpfk_f26p) = 0.000682
parameter_25 (Km_ald_f16p) = 0.3; parameter_26 (Km_ald_dhap) = 2.4; parameter_27 (Km_ald_gap) = 10; parameter_28 (Keq_ald) = 0.069; parameter_29 (Keq_tpi) = 0.045; parameter_30 (Km_pgk_bpg) = 0.003; parameter_31 (Km_pgk_p3g) = 0.53; parameter_32 (Km_pgk_adp) = 0.2; parameter_33 (Km_pgk_atp) = 0.3; parameter_34 (Keq_pgk) = 3200; parameter_35 (Km_gpm_p3g) = 1.2; parameter_36 (Km_gpm_p2g) = 0.08
parameter_37 (Keq_gpm) = 0.19; parameter_38 (Km_eno_p2g) = 0.04; parameter_39 (Km_eno_pep) = 0.5; parameter_40 (Keq_eno) = 6.7; parameter_41 (Km_pyk_adp) = 0.3; parameter_42 (Km_pyk_pep) = 0.19; parameter_43 (Km_pyk_atp) = 9.3; parameter_44 (n_pyk) = 4; parameter_45 (L0_pyk) = 60000; parameter_46 (Km_pyk_f16p) = 0.2; parameter_47 (NH_pdc) = 1.9; parameter_48 (Km_pdc_pyr) = 6.36
parameter_49 (Km_adh_acald) = 1.11; parameter_50 (Km_adh_etoh) = 17; parameter_51 (Km_adh_nadh) = 0.11; parameter_52 (Km_adh_nad) = 0.17; parameter_53 (Ki_adh_acald) = 1.1; parameter_54 (Ki_adh_etoh) = 90; parameter_55 (Ki_adh_nadh) = 0.031; parameter_56 (Ki_adh_nad) = 0.92; parameter_57 (Keq_adh) = 6.9e-05; parameter_58 (Vmax_glt) = 160; parameter_59 (Km_glt_glco) = 1; parameter_60 (Km_glt_glci) = 1
parameter_61 (Ki) = 0.75; parameter_62 (Vmax_hk) = 213; parameter_63 (Vmax_pgi) = 787; parameter_64 (Vmax_pfk) = 213; parameter_65 (Vmax_ald) = 310; parameter_66 (Vmax_gapdh_f) = 1487; parameter_67 (Vmax_gapdh_r) = 853; parameter_68 (Km_gapdh_gap) = 0.39; parameter_69 (Km_gapdh_nad) = 2.85; parameter_70 (Km_gapdh_nadh) = 0.007; parameter_71 (Km_gapdh_bpg) = 0.51; parameter_72 (Vmax_pgk_r) = 2512
parameter_73 (Vmax_gpm) = 856; parameter_74 (Vmax_eno) = 357; parameter_75 (Vmax_pyk) = 820; parameter_76 (Vmax_pdc) = 395; parameter_77 (Vmax_adh_r) = 932; parameter_78 (ADP) = 1; parameter_79 (AMP) = 0.3; parameter_80 (T6P) = 0.2; parameter_81 (F26P) = 0.014; parameter_82 (Glco) = 5; parameter_83 (ATP) = 1.5; parameter_84 (K_tre1) = 0
parameter_85 (K_tre2) = 0; parameter_86 (K_gly) = 17.5; parameter_87 (K_suc) = 0.9; parameter_88 (K_ace) = 0.5

This is vanEunen2012 - Yeast Glycolysis (glucose upshift) (BioModels MODEL1403250001).



This is corresponding to the model of yeast glycolysis "glucose upshift" condition described in the paper "Testing Biochemistry Revisited: How In Vivo Metabolism Can Be Understood from In Vitro Enzyme Kinetics" by van Eunen et al published in Plos Comput Biol, 2012.